CLCF1 signaling pathway involving CNTFR-IL6ST-LIFR (human)
Organism: Homo sapiens
Type: Gene Ontology causal activity model
Gene products: CLCF1, CNTFR, IL6ST, LIFR, STAT3

Steps, upstream to downstream:
1. cytokine activity, enabled by CLCF1 [direct assay: PMID 10500198]
   input: CNTFR [PMID 36930708]
   occurs in: extracellular region [PMID 10448081]
   part of: cytokine-mediated signaling pathway [PMID 10500198]
   directly positively regulates (+) step 2 (CNTFR cytokine receptor activity) [direct assay: PMID 36930708]

2. cytokine receptor activity, enabled by CNTFR (part of ciliary neurotrophic factor receptor complex) [direct assay: PMID 11285233]
   input: LIFR [PMID 36930708]; IL6ST [PMID 36930708]
   occurs in: external side of plasma membrane [PMID 1648265]
   part of: cytokine-mediated signaling pathway [PMID 11285233]
   directly positively regulates (+) step 4 (IL6ST coreceptor activity) [direct assay: PMID 36930708]; step 3 (LIFR cytokine activity) [direct assay: PMID 36930708]

3. cytokine activity, enabled by LIFR (part of ciliary neurotrophic factor receptor complex) [direct assay: PMID 11294841]
   occurs in: plasma membrane [PMID 1915266]
   part of: cytokine-mediated signaling pathway [PMID 10500198]
   indirectly positively regulates (+) step 5 (STAT3 DNA-binding transcription factor activity, RNA polymerase II-specific) [direct assay: PMID 11294841]

4. coreceptor activity, enabled by IL6ST (part of ciliary neurotrophic factor receptor complex) [direct assay: PMID 11294841]
   occurs in: plasma membrane [PMID 19915009]
   part of: cytokine-mediated signaling pathway [PMID 10500198]
   indirectly positively regulates (+) step 5 (STAT3 DNA-binding transcription factor activity, RNA polymerase II-specific) [direct assay: PMID 11294841]

5. DNA-binding transcription factor activity, RNA polymerase II-specific, enabled by STAT3 [direct assay: PMID 32929201]
   occurs in: nucleus [PMID 16285960]
   part of: cytokine-mediated signaling pathway [PMID 10500198]